SynGO synapse annotation of Cnr1
Organism: Mus musculus
Type: Gene Ontology causal activity model
Rationale: Figure 1C,D: Depolarization of CA1 postsynaptic pyramidal neurons mobilizes endocannabinoids, which retrogradely activate presynaptic CB1 receptors, transiently decreasing GABAergic inhibitory neurotransmission (depolarization-induced suppression of inhibition or DSI) or glutamatergic excitatory neurotransmission (depolarization-induced suppression of excitation or DSE). DSI is lost in CB1 knockout mice (Figure 1C,D). Additionally, DSE is lost in CB1 knockout mice (Figure 8A of Ohno-Shosaku, T. et al (2002) J Neurosci, 22(10), 3864-3872). Figure 3: In addition, evidence is shown that presynaptic N-Type Ca2+ channels are required for endocannabinoid signaling. DSI is occluded by a specific antagonist of N-type channels, ω-conotoxin GVIA, indicating a presynaptic requirement for N-type calcium channels in the regulation of GABAergic transmission by cannabinoids. Conversely, blocking P/Q-type channels results in increased DSI (removes a component of GABA release that is insensitive to DSI and therefore modulation of N-type calcium channels by cannabinoids is now very relevant).. Experimental description: Both mice and rats are used. "Transverse hippocampal slices (300 microns) were obtained from Sprague-Dawley rats (P16-30) or C57BL6J mice."; "CB1+/+, CB1+/- and CB1-/- mice were of both genders and varied in age from 6 weeks to 8 months"
Gene products: Cnr1

Annotated activities:
1. activity of Cnr1 [PMID 11516401]
   part of: regulation of presynaptic cytosolic calcium ion concentration (occurs in glutamatergic synapse (part of hippocampal formation)) [PMID 11516401]

2. activity of Cnr1 [PMID 11516401]
   part of: regulation of presynaptic cytosolic calcium ion concentration (occurs in GABA-ergic synapse (part of hippocampal formation)) [PMID 11516401]